Organism: Microcystis aeruginosa (strain NIES-843 / IAM M-2473)

Member: D-fructose 1,6-bisphosphatase class 2/sedoheptulose 1,7-bisphosphatase, gene MAE_30020, UniProt B0JKN5, EC 3.1.3.11, 3.1.3.37
  beta-D-fructose 1,6-bisphosphate + H2O = beta-D-fructose 6-phosphate + phosphate [RHEA:11064]
  D-sedoheptulose 1,7-bisphosphate + H2O = D-sedoheptulose 7-phosphate + phosphate [RHEA:17461]
  Cofactors: Mn(2+)
  Function: Catalyzes the hydrolysis of fructose 1,6-bisphosphate (Fru 1,6-P2) and sedoheptulose 1,7-bisphosphate (Sed 1,7-P2) to fructose 6-phosphate and sedoheptulose 7-phosphate, respectively.
Member: Fructose-1,6-bisphosphatase class 1, gene fbp (MAE_23860), UniProt B0JH56, EC 3.1.3.11
  beta-D-fructose 1,6-bisphosphate + H2O = beta-D-fructose 6-phosphate + phosphate [RHEA:11064]
  Cofactors: Mg(2+)
  Location: Cytoplasm
  Evidence for the pathway: by sequence model

Pathway: Calvin cycle (carbohydrate biosynthesis) in Microcystis aeruginosa (strain NIES-843 / IAM M-2473).
